Curated chemical-gene interactions, Comparative Toxicogenomics Database
Organism: organism not stated

The compound results in decreased activity of protein:
- KIF11 (PMID 21344920)

Compound: 4-(2,5-difluorophenyl)-N-(3-fluoro-1-methylpiperidin-4-yl)-2-(hydroxymethyl)-N-methyl-2-phenyl-2,5-dihydro-1H-pyrrole-1-carboxamide (MeSH C530952)
